MNXR174479: plasminogen activator Pla

Reaction: Glu-plasminogens = Peptides + a plasmin
Not balanced or not checked.
Compounds:
- Glu-plasminogens (MNXM18118; seedM:cpd27161)
- Peptides (MNXM588971; seedM:cpd27839), *, charge 0, SMILES [*]
- a plasmin (MNXM9031; metacycM:Plasmins)
EC numbers: 3.4.23.48 (plasminogen activator Pla)

The same reaction in each source database:
- ModelSEED rxn18142 (plasminogen activator Pla; 3.4.23.48-RXN.c): Glu-plasminogens = Peptides + Plasmins
